Pathway: CTP biosynthesis via de novo pathway
Organism: Frankia casuarinae (strain DSM 45818 / CECT 9043 / HFP020203 / CcI3)

Class: Pyrimidine metabolism

Sub-pathway: UDP from UMP (UMPK route)
Step 1 of 1: Uridylate kinase, gene pyrH (Francci3_4268), UniProt Q2J528, EC 2.7.4.22
  UMP + ATP = UDP + ADP [RHEA:24400]
  Regulation: Inhibited by UTP.
  Location: Cytoplasm
  Evidence for the pathway: by sequence model

Sub-pathway: CTP from UDP
Step 2 of 2: CTP synthase, gene pyrG (Francci3_3157), UniProt Q2J878, EC 6.3.4.2
  UTP + L-glutamine + ATP + H2O = CTP + L-glutamate + ADP + phosphate + 2 H(+) [RHEA:26426]
  L-glutamine + H2O = L-glutamate + NH4(+) [RHEA:15889]
  UTP + NH4(+) + ATP = CTP + ADP + phosphate + 2 H(+) [RHEA:16597]
  Regulation: Allosterically activated by GTP, when glutamine is the substrate; GTP has no effect on the reaction when ammonia is the substrate. The allosteric effector GTP functions by stabilizing the protein conformation that binds the tetrahedral intermediate(s) formed during glutamine hydrolysis. Inhibited by the product CTP, via allosteric rather than competitive inhibition.
  Evidence for the pathway: by sequence model
